Text mining of the figure suggests these Homo sapiens genes: CD44, SPP1, MMP12, ITGB1, LAMC2, CCR2, CXCR4, CCL8, CXCL12, ITGAV, ANXA1, POSTN

Caption: Macrophage-centered communication networks in pulmonary disease niches. Pulmonary macrophages can act as plastic signaling hubs that connect stromal, epithelial, endothelial, immune, and tumor-cell compartments. In remodeling niches, inflammatory or remodeling-associated macrophage states may express TGF-β-related ligands, PDGF-family signals, SPP1, and IL-1β, which are linked to fibroblast activation, myofibroblast-associated programs, and extracellular matrix remodeling. Fibroblast-derived mediators, including CCL8, CXCL12, and POSTN, may in turn support monocyte recruitment, macrophage activation, and stromal–immune communication. In barrier and repair niches, macrophage-derived IL-1β and MMP12 are associated with endothelial stress and barrier dysfunction, whereas OSM-producing macrophages can support alveolar epithelial repair in influenza recovery models. In severe injury or fibrotic contexts, macrophage-rich niches are spatially associated with aberrant epithelial repair states. In tumor or chronic inflammatory niches, macrophages may influence CD8+ T cell function through checkpoint, cytokine, and metabolic pathways, and ligand–receptor analyses nominate candidate macrophage–tumor or macrophage–neutrophil axes such as LAMC2–ITGA6/ITGB1, SPP1–CD44, and ANXA1–FPR. ECM, extracellular matrix; OSM, oncostatin M; TAM, tumor-associated macrophage
Paper: Macrophage spatiotemporal plasticity in pulmonary diseases: decoding the niche at single-cell resolution. Chenchen Lin, et al. Front Immunol. 2026 Jun 18;17(NA). PMC13322945, F2
Pathway figure: Macrophage-centered communication networks in pulmonary disease niches
